# Gti1/Pac2 family transcription factor
KEGG ortholog K21631
Symbol: GTI1, PAC2, WOR1

Functional classification
KEGG Orthology (KO) > Brite Hierarchies > Protein families: genetic information processing > Transcription factors
Transcription factors > Eukaryotic type > Other transcription factors > Others

Genes in model organisms
Saccharomyces cerevisiae (budding yeast): MIT1, ROF1
Schizosaccharomyces pombe (fission yeast): pac2, gti1

Cross-references
COG: COG5037

References
Huang G et al. Bistable expression of WOR1, a master regulator of white-opaque switching in Candida albicans. Proc Natl Acad Sci U S A 103:12813-8 (2006) PMID:16905649
Chen Y et al. Shared and distinct functions of two Gti1/Pac2 family proteins in growth, morphogenesis and pathogenicity of Magnaporthe oryzae. Environ Microbiol 16:788-801 (2014) PMID:23895552
Caspari T. Onset of gluconate-H+ symport in Schizosaccharomyces pombe is regulated by the kinases Wis1 and Pka1, and requires the gti1+ gene product. J Cell Sci 110 ( Pt 20):2599-608 (1997) PMID:9372449
Kunitomo H et al. Schizosaccharomyces pombe pac2+ controls the onset of sexual development via a pathway independent of the cAMP cascade. Curr Genet 28:32-8 (1995) PMID:8536311
